ERCC8: pathway-derived functional interactions
Reactome functional interaction network. Organism: Homo sapiens.

ERCC8 acts on [catalysis, same complex, shared input] RPS27A, UBA52, UBB, UBC.
ERCC8 is acted on by [activation] ELL.
ERCC8 is acted on by [catalysis, same complex] COPS2, COPS3, COPS4, COPS5, COPS6, COPS7A, COPS7B, COPS8, GPS1.
ERCC8 is acted on by [catalysis] LIG1, LIG3, XRCC1.
ERCC8 is functionally linked, without direction, to [same complex, shared input] AQR, CAND1, CCDC22, CCNH, CDK7, COMMD1, ERCC1, ERCC2, ERCC3, ERCC4, ERCC5, ERCC6, GTF2H1, GTF2H2, GTF2H3, GTF2H4, GTF2H5, ISY1, MNAT1, NEDD8, PCNA, POLD1, POLD2, POLD3, POLD4, POLK, POLR2A, POLR2B, POLR2C, POLR2D, POLR2E, POLR2F, POLR2G, POLR2H, POLR2I, POLR2J, POLR2K, POLR2L, PPIE, PRPF19, RFC1, RFC2, RFC3, RFC4, RFC5, RPA1, RPA2, RPA3, TCEA1, UBE2M, USP7, UVSSA, XAB2, XPA, ZNF830.
ERCC8 is functionally linked, without direction, to [same complex] CUL4A, CUL4B, DDB1, RBX1.